Data on one enzyme class from the literature (BRENDA) (part 8 of 12)
Reaction: protoheme + 3 [reduced NADPH-hemoprotein reductase] + 3 O2 = Biliverdin + Fe2+ + CO + 3 [oxidized NADPH-hemoprotein reductase] + 3 H2O
Crystal structure in Homo sapiens: heme oxygenase-1 [Schuller 1999]; in complex with biliverdin [Lad 2004a]; apo-enzyme and in complex with heme [Lad 2003]; in complex with 5-phenylheme or 15-phenylheme [Wang 2004]; mutant R183E [Wang 2005]; in complex with ferrous and ferrous-NO forms of verdoheme, absence of network of water-molecules in both structures [Lad 2004b]; sitting drop vapour diffusion method [Lad 2005]; apo- and heme-bound truncated HO-2, lacking the three heme regulatory motifs and the membrane binding region, apo-HO-2: hanging drop method, 0.0015 ml of 5 mg/ml protein in 50 mM KCl, 50 mM Tris-HCl, pH 7.5, are mixed with 0.001 ml of well solution containing 40% PEG 1500, 200 mM potassium glutamate, and 100 mM triethanolamine, pH 8.5, at 4°C, heme-bound HO-2: hanging drop vapour diffusion method, 0.0015 ml of 5 mg/ml protein in 50 mM KCl, 50 mM Tris-HCl, pH 7.5, are mixed with 0.001 ml of well solution containing 33% PEG dimethlyether 500, 20 mM MgCl2, and 100 mM HEPES, pH 8.5, at 4°C, X-ray diffraction structure determination and analysis at 2.4 A resolution for the apoenzyme, and at 2.6 A resolution for the heme-bound enzyme [Bianchetti 2007]; wild-type and mutant H25A, by hanging drop vapor diffusion method, at 2.8 A resolution. Mutant heme-HO-1 crystal is monoclinic, space group P21, there are four molecules in an asymmetric unit cell. The molecular surfaces of wild-type and mutant are of little difference, though the active pocket in the mutant is larger. The two have the same substrate affinity in electrostatic potential. A positive charge region on the edge of heme forms around the catalytic reaction pocket. After mutation, Ala is still located in the surface and does not influence the electrostatic potential of the reaction pocket [Zhou 2009]; HO-1 in complex with 1-(adamantan-1-yl)-2-(1H-imidazol-1-yl)ethanone to a resolution of 1.54 A, the coordinating nitrogen atom of His25 is shifted by 0.91 A while the Fe moiety is shifted by 0.85 A. Distal pocket of in the complex is more-open than that of the native holoenzyme. HO-1 in complex with 4-phenyl-1-(1,2,4-1H-triazol-1-yl)butan-2-one to a resolution of 2.20 A, or in complex with (2R,4S)-2-[2-(4-chlorophenyl)ethyl]-2-[(1H-imidazol-1-yl)methyl]-4-[((5-trifluoromethylpyridin-2-yl)thio)methyl]-1,3-dioxolane [Rahman 2010]; HO-1 in complex with 1-(adamantan-1-yl)-2-(1H-imidazol-1-yl)ethanone, by sitting-drop vapor diffusion method, at room temperature, to 1.5 A resolution. Overall structure of the HO-1-inhibitor complex is very similar to that of the native heme-conjugated HO-1, being mostly alpha-helical with the heme sandwiched between the proximal and distal helices. The inhibitor binds to the HO-1 distal pocket such that the imidazolyl moiety coordinates with heme iron while the adamantyl group is stabilized by a hydrophobic binding pocket. Distal helix flexibility, coupled with shifts in proximal residues and heme, acts to expand the distal pocket, thus accommodating the bulky inhibitor without displacing heme. Inhibitor binding effectively displaces the catalytically critical distal water ligand [Rahman 2008]
Crystal structure in Homo sapiens: heme oxygenase HO1 complexed with reaction intermediate verdoheme, and in tertiary complex with verdoheme and NO, X-ray diffraction structure determination and analysis at 2.2 and 2.1 A resolution, respectively [Unno 2012]; crystal structure determination and analysis of HO-1 in complex with different inhibitors, i.e. 2-[2-(4-chlorophenyl)ethyl]-2-[(1H-imidazol-1-yl) methyl]-1,3-dioxolane, (2R,4S)-2-[2-(4-chlorophenyl)ethyl]-2-[(1H-imidazol-1-yl)methyl]-4-[((5-trifluoromethylpyridin-2-yl)thio)methyl]-1,3-dioxolane, 1-(adamantan-1-yl)-2-(1H-imidazol-1-yl)ethanone, 4-phenyl-1-(1,2,4-1H-triazol-1-yl)butan-2-one, and 1-(1H-imidazol-1-yl)-4,4-diphenyl-2-butanone, overview [Rahman 2013]; mutant H25R with bound heme, to 2.95 A resolution. Contrary to wild-type, the Arg25 side-chain in the H25R mutant is oriented away from the parent His25 position, accompanied by reorientation of the Glu29 side-chain [Sigala 2016]
Cloning in Homo sapiens: expression of heme oxygenase-2 in Escherichia coli [Ishikawa 1995]; expression of C-terminal truncated heme oxygenase-1 and of a heme oxygenase-1 cytochrome P450 reductase fusion protein [Wilks 1995]; expressed in Escherichia coli DH 5a cells [Hu 2007]; HO-1 expression analysis by real-time PCR [Muz 2008]; expression of GST-tagged full-length HO-1 mutant R254K and of GST-tagged wild-type enzyme in Escherichia coli strain DH5alpha [Huber 2007]; HO-1, DNA and amino acid sequence determination, quantitative expression analysis, overview [Kim 2007a]; quantitative enzyme expression analysis [Chen 2007a, Frank 2007]; overexpression of GST-tagged wild-type and mutant HO-2 in Escherichia coli strain BL21(DE3) [Bianchetti 2007]; truncated human HO-1 expression vector, expressed in Escherichia coli strain DH5alpha [Huber III 2008]; 265-residue constructs of wild-type and mutant D140A [Peng 2009]; truncated HO-1 lacking the 23 C-terminal residues, truncated HO-2 lacking the 23 C-terminal residues in the pBAce expression vector construct transformed into Escherichia coli DH5alpha [Evans 2009]; 293FT cells transiently cotransfected with a vector containing the viral packaging proteins gag and pol, a vector containing env and pMSCV-scrttaM2puro or pRevTRE-hHO1 [Bilban 2009]; 710-bp fragment encoded amino acids of wild-type and mutant HO-1 constructed in the plasmids pET28b(+)-hHO-1(w) and (m), expressed in Escherichia coli BL21 (DE3) [Zhou 2009]; truncated, soluble version of HO-1 that contains 233 amino acids expressed from plasmid HO1-t233/pBace in Escherichia coli DH5alpha [Rahman 2008]; adenovirus-mediated HO-1 transfection of Rattus norvegicus primary cardiomyocytes and H9C2 myocytes [Lin 2011]; expression in Escherichia coli [Sigala 2016]; expression in SH-SY5Y cells [Hettiarachchi 2014]
Purification in Homo sapiens: ammonium sulfate, Sephadex G-75, DEAE-cellulose, hydroxyapatite, tryptic 28000 Da fragment of recombinant heme oxygenase-2 [Ishikawa 1995]; recombinant C-terminal truncated heme oxygenase-1, ammonium sulfate, Mono Q, recombinant heme oxygenase-1/cytochrome P450 reductase fusion protein, ammonium sulfate, 2',5'-ADP-Sepharose [Wilks 1995]; partial [Xia 2004]; DEAE-ion exchange expanded bed adsorption and Superdex 75 gel filtration, the specific HO-1 activity increases from 0.82 to 24.8 U/mg during purification steps [Hu 2007]; recombinant GST-tagged full-length HO-1 mutant R254K 54fold and recombinant wild-type enzyme 40fold by thrombin treatment and glutathione affinity chromatography, elution with 1.0% sarkosyl detergent and 2% octyl glucoside, the recombinant wild-type full-length enzyme is not stable during expression and purification due to proteolytic cleavage, overview [Huber 2007]; recombinant GST-tagged wild-type and mutant HO-2 from Escherichia coli strain BL21(DE3) by glutathione affinity chromatography [Bianchetti 2007]; deletion of 23 C-terminal amino acids, which serve as the membrane-spanning domain, allows for a rapid purification of truncated, soluble HO-1 in large quantities, by standard column chromatography [Huber III 2008]; truncated HO-1 and HO-2 lacking the 23 C-terminal residues, by gel filtration [Evans 2009]; on Ni-NTA column, wild-type 32fold purified and mutant H25A 31fold purified, more than 95% pure [Zhou 2009]; on anion-exchange column [Rahman 2008]
Application in Homo sapiens: medicine (outstanding capacity of HO-1-specific CD8+ Tregs to efficiently suppress T cell responses opens new opportunities for therapeutic intervention to modulate immune responses) [Andersen 2009]; drug development (heme oxygenase has cytoprotective properties and may play a role in several disease states, making it an interesting therapeutic target) [Rahman 2013]; medicine (modulation of Nox4 activity via heme oxygenase-1 may represent a promising therapeutic tool in osteoarthritis) [Rousset 2013]; medicine (the enzyme is a potentially useful parameter for distinguishing active from latent or treated pulmonary tuberculosis) [Andrade 2013]; analysis (live-cell activity assay based on heterologous coexpression in Escherichia coli of heme oxygenase and its mutants and a fluorescent biliverdin biosensor) [Sigala 2016]; medicine (Hmox1 protects against amyloid beta toxicity via production of CO. Protection does not arise from inhibition of apoptosis-associated K+ efflux, but rather by inhibition of AMP-dependent protein kinase activation) [Hettiarachchi 2014]; medicine induction or exogenous overexpression of heme oxygenase HO-1 effectively inhibits Dengue virus DENV replication in DENV-infected Huh-7 cells. This antiviral is attenuated by inhibitor tin protoporphyrin. Biliverdin but not carbon monoxide and ferrous ions, mediates the HO-1-induced anti-DENV effect by non-competitively inhibiting DENV protease. HO-1 induction or its exogenous overexpression, rescues DENV-suppressed antiviral interferon response. HO-1 induction by cobalt protoporphyrin and andrographolide leads to a significant delay in the onset of disease and mortality, and virus load in the infected mice's brains [Tseng 2016]
KM (mM) in Homo sapiens: 0.005 heme HO-1 [Evans 2009]
Ki (mM) in Homo sapiens: 0.0015 benzyl isocyanide HO-1 [Evans 2009]
IC50 (mM) in Homo sapiens: 0.0001 HO-2, inhibition of conversion of heme Homo sapiens benzyl isocyanide 0.00013 HO-1, inhibition of conversion of heme Homo sapiens benzyl isocyanide 0.00025 HO-1, inhibition of conversion of heme Homo sapiens n-butyl isocyanide 0.00034 HO-2, inhibition of conversion of heme Homo sapiens n-butyl isocyanide 0.00072 HO-1, inhibition of conversion of heme Homo sapiens isopropyl isocyanide 0.00117 HO-2, inhibition of conversion of heme Homo sapiens isopropyl isocyanide 0.005 HO-1, inhibition of conversion of verdoheme Homo sapiens benzyl isocyanide 0.045 HO-1, inhibition of conversion of verdoheme Homo sapiens n-butyl isocyanide [Evans 2009]

Enzyme: EC 1.14.14.18: heme oxygenase (biliverdin-producing).
Names used in Homo sapiens: heme oxygenase-1 [Wang 2006, Hu 2007, Lad 2005, Muz 2008, Joung 2007, Kroenke 2007, Lin 2008a, Ogborne 2008, Huber 2007, Iyer 2007, Nowis 2008, Wen 2008, Kim 2007a, Jeong 2007, Pae 2007, Chen 2007a, Frank 2007, Gruber 2007, Lee 2007, Koizumi 2007, Hagiya 2008, Lee 2008, Kivelae 2008, Chung 2008, Lin 2008c]; heme oxygenase-1 [Hartung 2007, Reichard 2007, Chow 2008, Huber III 2008, Evans 2009, Huber 2009, Bilban 2009, Zhou 2009, Nakao 2008, Andersen 2009, Rahman 2010, Rahman 2008, Weis 2009, Ishikado 2010, Park 2010, Lin 2011, Sorrenti 2012, Rahman 2013, Rousset 2013, Lee 2014, Dorresteijn 2015, Wang 2014a, Andrade 2013, Barone 2014]; Ho1 [Wang 2006, Unno 2012, Sigala 2016, Tseng 2016]; HO-1 [Hu 2007, Lad 2005, Vlahakis 2006, Muz 2008, Joung 2007, Kroenke 2007, Lin 2008a, Ogborne 2008, Huber 2007, Iyer 2007, Nowis 2008, Kinobe 2008, Wen 2008, Kim 2007a, Jeong 2007, Pae 2007, Chen 2007a, Frank 2007, Gruber 2007, Lee 2007, Koizumi 2007, Hagiya 2008, Lee 2008, Kivelae 2008, Chung 2008]; HO-1 [Lin 2008c, Hartung 2007, Reichard 2007, Chow 2008, Huber III 2008, Abdel Aziz 2008, Evans 2009, Huber 2009, Bilban 2009, Zhou 2009, Nakao 2008, Andersen 2009, Rahman 2010, Rahman 2008, Weis 2009, Ishikado 2010, Matsui 2010, Lin 2011, Sorrenti 2012, Rahman 2013, Rousset 2013, Lee 2014, Dorresteijn 2015, Andrade 2013, Barone 2014]; HO-2 [Kinobe 2008, Bianchetti 2007, Abdel Aziz 2008, Evans 2009, Matsui 2010, Gardner 2010, Rahman 2013]; inducible heme oxygenase-1 [Jeong 2007]; heme oxygenase-2 [Bianchetti 2007, Gardner 2010]; heme oxygenase [Abdel Aziz 2008]; heme oxygenase 1 [Ogura 2009]; HO-1 (isoform) [Wang 2014a]; Hmox1 [Sigala 2016, Hettiarachchi 2014, Tseng 2016]; heme oxygenase 2 [Davydov 2016]; Hmox2 [Davydov 2016]

References:
[Ishikawa 1995] Ishikawa, K.; Takeuchi, N.; Takahashi, S.; Matera, K.M.; Sato, M.; Shibahara, S.; Rousseau, D.L.; Ikeda-Saito, M.; Yoshida, T. Heme oxygenase-2. Properties of the heme complex of the purified tryptic fragment of recombinant human heme oxygenase-2 (1995), J. Biol. Chem., 270, 6345-6350.
[Wilks 1995] Wilks, A.; Black, S.M.; Miller, W.L.; Ortiz de Montellano, P.R. Expression and characterization of truncated human heme oxygenase (hHO-1) and a fusion protein of hHO-1 with human cytochrome P450 reductase (1995), Biochemistry, 34, 4421-4427.
[Schuller 1999] Schuller, D.J.; Wilks, A.; De Montellano, P.R.O.; Poulos, T.L. Crystal structure of human heme oxygenase-1 (1999), Nat. Struct. Biol., 6, 860-867.
[Lad 2004a] Lad, L.; Friedman, J.; Li, H.; Bhaskar, B.; Ortiz de Montellano, P.R.; Poulos, T.L. Crystal structure of human heme oxygenase-1 in a complex with biliverdin (2004), Biochemistry, 43, 3793-3801.
[Lad 2003] Lad, L.; Schuller, D.J.; Shimizu, H.; Friedman, J.; Li, H.; Ortiz de Montellano, P.R.; Poulos, T.L. Comparison of the heme-free and -bound crystal structures of human heme oxygenase-1 (2003), J. Biol. Chem., 278, 7834-7843.
[Wang 2004] Wang, J.; Niemevz, F.; Lad, L.; Huang, L.; Alvarez, D.E.; Buldain, G.; Poulos, T.L.; de Montellano, P.R. Human heme oxygenase oxidation of 5- and 15-phenylhemes (2004), J. Biol. Chem., 279, 42593-42604.
[Wang 2005] Wang, J.; Lad, L.; Poulos, T.L.; Ortiz de Montellano, P.R. Regiospecificity determinants of human heme oxygenase: differential NADPH- and ascorbate-dependent heme cleavage by the R183E mutant (2005), J. Biol. Chem., 280, 2797-2806.
[Lad 2004b] Lad, L.; Ortiz de Montellano, P.R.; Poulos, T.L. Crystal structures of ferrous and ferrous-NO forms of verdoheme in a complex with human heme oxygenase-1: Catalytic implications for heme cleavage (2004), J. Inorg. Biochem., 98, 1686-1695.
[Xia 2004] Xia, Z.W.; Zhou, W.P.; Cui, W.J.; Zhang, X.H.; Shen, Q.X.; Li, Y.Z.; Yu, S.C. Structure prediction and activity analysis of human heme oxygenase-1 and its mutant (2004), World J. Gastroenterol., 10, 2352-2356.
[Wang 2006] Wang, J.; Evans, J.P.; Ogura, H.; La Mar, G.N.; Ortiz de Montellano, P.R. Alteration of the regiospecificity of human heme oxygenase-1 by unseating of the heme but not disruption of the distal hydrogen bonding network (2006), Biochemistry, 45, 61-73.
[Hu 2007] Hu, H.B.; Wang, W.; Han, L.; Zhou, W.P.; Zhang, X.H. An improved method for purification of recombinant truncated heme oxygenase-1 by expanded bed adsorption and gel filtration (2007), Bioprocess Biosyst. Eng., 30, 87-90.
[Lad 2005] Lad, L.; Koshkin, A.; de Montellano, P.R.; Poulos, T.L. Crystal structures of the G139A, G139A-NO and G143H mutants of human heme oxygenase-1. A finely tuned hydrogen-bonding network controls oxygenase versus peroxidase activity (2005), J. Biol. Inorg. Chem., 10, 138-146.
[Vlahakis 2006] Vlahakis, J.Z.; Kinobe, R.T.; Bowers, R.J.; Brien, J.F.; Nakatsu, K.; Szarek, W.A. Imidazole-dioxolane compounds as isozyme-selective heme oxygenase inhibitors (2006), J. Med. Chem., 49, 4437-4441.
[Muz 2008] Muz, B.; Kontny, E.; Marcinkiewicz, J.; Maslinski, W. Heme oxygenase-1 participates in the anti-inflammatory activity of taurine chloramine (2008), Amino Acids, 35, 397-402.
[Joung 2007] Joung, E.J.; Li, M.H.; Lee, H.G.; Somparn, N.; Jung, Y.S.; Na, H.K.; Kim, S.H.; Cha, Y.N.; Surh, Y.J. Capsaicin induces heme oxygenase-1 expression in HepG2 cells via activation of PI3K-Nrf2 signaling: NAD(P)H:quinone oxidoreductase as a potential target (2007), Antioxid. Redox Signal., 9, 2087-2098.
[Kroenke 2007] Kroenke, G.; Kadl, A.; Ikonomu, E.; Blueml, S.; Fuernkranz, A.; Sarembock, I.J.; Bochkov, V.N.; Exner, M.; Binder, B.R.; Leitinger, N. Expression of heme oxygenase-1 in human vascular cells is regulated by peroxisome proliferator-activated receptors (2007), Arterioscler. Thromb. Vasc. Biol., 27, 1276-1282.
[Lin 2008a] Lin, C.C.; Liu, X.M.; Peyton, K.; Wang, H.; Yang, W.C.; Lin, S.J.; Durante, W. Far infrared therapy inhibits vascular endothelial inflammation via the induction of heme oxygenase-1 (2008), Arterioscler. Thromb. Vasc. Biol., 28, 739-745.
[Ogborne 2008] Ogborne, R.M.; Rushworth, S.A.; OConnell, M.A. Epigallocatechin activates haem oxygenase-1 expression via protein kinase Cdelta and Nrf2 (2008), Biochem. Biophys. Res. Commun., 373, 584-588.
[Huber 2007] Huber, W.J.; Backes, W.L. Expression and characterization of full-length human heme oxygenase-1: the presence of intact membrane-binding region leads to increased binding affinity for NADPH cytochrome P450 reductase (2007), Biochemistry, 46, 12212-12219.
[Iyer 2007] Iyer, A.K.; Greish, K.; Fang, J.; Murakami, R.; Maeda, H. High-loading nanosized micelles of copoly(styrene-maleic acid)-zinc protoporphyrin for targeted delivery of a potent heme oxygenase inhibitor (2007), Biomaterials, 28, 1871-1881.
[Nowis 2008] Nowis, D.; Bugajski, M.; Winiarska, M.; Bil, J.; Szokalska, A.; Salwa, P.; Issat, T.; Was, H.; Jozkowicz, A.; Dulak, J.; Stoklosa, T.; Golab, J. Zinc protoporphyrin IX, a heme oxygenase-1 inhibitor, demonstrates potent antitumor effects but is unable to potentiate antitumor effects of chemotherapeutics in mice (2008), BMC Cancer, 8, 197.
[Kinobe 2008] Kinobe, R.T.; Dercho, R.A.; Nakatsu, K. Inhibitors of the heme oxygenase - carbon monoxide system: on the doorstep of the clinic? (2008), Can. J. Physiol. Pharmacol., 86, 577-599.
[Wen 2008] Wen, F.; Brown, K.E.; Britigan, B.E.; Schmidt, W.N. Hepatitis C core protein inhibits induction of heme oxygenase-1 and sensitizes hepatocytes to cytotoxicity (2008), Cell Biol. Toxicol., 24, 175-188.
[Kim 2007a] Kim, K.M.; Pae, H.O.; Zheng, M.; Park, R.; Kim, Y.M.; Chung, H.T. Carbon monoxide induces heme oxygenase-1 via activation of protein kinase R-like endoplasmic reticulum kinase and inhibits endothelial cell apoptosis triggered by endoplasmic reticulum stress (2007), Circ. Res., 101, 919-927.
[Jeong 2007] Jeong, G.S.; Pae, H.O.; Jeong, S.O.; Kim, Y.C.; Kwon, T.O.; Lee, H.S.; Kim, N.S.; Park, S.D.; Chung, H.T. The alpha-methylene-gamma-butyrolactone moiety in dehydrocostus lactone is responsible for cytoprotective heme oxygenase-1 expression through activation of the nuclear factor E2-related factor 2 in HepG2 cells (2007), Eur. J. Pharmacol., 565, 37-44.
[Pae 2007] Pae, H.O.; Jeong, G.S.; Jeong, S.O.; Kim, H.S.; Kim, S.A.; Kim, Y.C.; Yoo, S.J.; Kim, H.D.; Chung, H.T. Roles of heme oxygenase-1 in curcumin-induced growth inhibition in rat smooth muscle cells (2007), Exp. Mol. Med., 39, 267-277.
[Chen 2007a] Chen, N.; Shao, W.; Lv, P.; Zhang, S.; Chen, Y.; Zhu, L.; Lu, Y.; Shen, Y. Hemin-induced Erk1/2 activation and heme oxygenase-1 expression in human umbilical vein endothelial cells (2007), Free Radic. Res., 41, 990-996.
[Frank 2007] Frank, J.; Lornejad-Schaefer, M.R.; Schoeffl, H.; Flaccus, A.; Lambert, C.; Biesalski, H.K. Inhibition of heme oxygenase-1 increases responsiveness of melanoma cells to ALA-based photodynamic therapy (2007), Int. J. Oncol., 31, 1539-1545.
[Gruber 2007] Gruber, F.; Oskolkova, O.; Leitner, A.; Mildner, M.; Mlitz, V.; Lengauer, B.; Kadl, A.; Mrass, P.; Kroenke, G.; Binder, B.R.; Bochkov, V.N.; Leitinger, N.; Tschachler, E. Photooxidation generates biologically active phospholipids that induce heme oxygenase-1 in skin cells (2007), J. Biol. Chem., 282, 16934-16941.
[Lee 2007] Lee, G.H.; Kim, H.K.; Chae, S.W.; Kim, D.S.; Ha, K.C.; Cuddy, M.; Kress, C.; Reed, J.C.; Kim, H.R.; Chae, H.J. Bax inhibitor-1 regulates endoplasmic reticulum stress-associated reactive oxygen species and heme oxygenase-1 expression (2007), J. Biol. Chem., 282, 21618-21628.
[Bianchetti 2007] Bianchetti, C.M.; Yi, L.; Ragsdale, S.W.; Phillips, G.N. Comparison of apo- and heme-bound crystal structures of a truncated human heme oxygenase-2 (2007), J. Biol. Chem., 282, 37624-37631.
[Koizumi 2007] Koizumi, S.; Gong, P.; Suzuki, K.; Murata, M. Cadmium-responsive element of the human heme oxygenase-1 gene mediates heat shock factor 1-dependent transcriptional activation (2007), J. Biol. Chem., 282, 8715-8723.
[Hagiya 2008] Hagiya, Y.; Adachi, T.; Ogura, S.; An, R.; Tamura, A.; Nakagawa, H.; Okura, I.; Mochizuki, T.; Ishikawa, T. Nrf2-dependent induction of human ABC transporter ABCG2 and heme oxygenase-1 in HepG2 cells by photoactivation of porphyrins: biochemical implications for cancer cell response to photodynamic therapy (2008), J. Exp. Ther. Oncol., 7, 153-167.
[Lee 2008] Lee, S.; Li, R.; Kim, B.; Palvolgyi, R.; Ho, T.; Yang, Q.Z.; Xu, J.; Szeto, W.L.; Honda, H.; Berliner, J.A. Ox-PAPC activation of plasma membrane electron transport (PMET) system increases expression of heme oxygenase 1 (HO-1) in human aortic endothelial cell (HAEC) (2008), J. Lipid Res., 50, 265-274.
[Kivelae 2008] Kivelae, A.M.; Kansanen, E.; Jyrkkaenen, H.K.; Nurmi, T.; Ylae-Herttuala, S.; Levonen, A.L. Enterolactone induces heme oxygenase-1 expression through nuclear factor-E2-related factor 2 activation in endothelial cells (2008), J. Nutr., 138, 1263-1268.
[Chung 2008] Chung, H.T.; Choi, B.M.; Kwon, Y.G.; Kim, Y.M. Interactive relations between nitric oxide (NO) and carbon monoxide (CO): heme oxygenase-1/CO pathway is a key modulator in NO-mediated antiapoptosis and anti-inflammation (2008), Methods Enzymol., 441, 329-338.
[Lin 2008c] Lin, C.W.; Shen, S.C.; Hou, W.C.; Yang, L.Y.; Chen, Y.C. Heme oxygenase-1 inhibits breast cancer invasion via suppressing the expression of matrix metalloproteinase-9 (2008), Mol. Cancer Ther., 7, 1195-1206.
[Hartung 2007] Hartung, R.; Parapuram, S.K.; Ganti, R.; Hunt, D.M.; Chalam, K.V.; Hunt, R.C. Vitreous induces heme oxygenase-1 expression mediated by transforming growth factor-beta and reactive oxygen species generation in human retinal pigment epithelial cells (2007), Mol. Vis., 13, 66-78.
[Reichard 2007] Reichard, J.F.; Motz, G.T.; Puga, A. Heme oxygenase-1 induction by NRF2 requires inactivation of the transcriptional repressor BACH1 (2007), Nucleic Acids Res., 35, 7074-7086.
[Chow 2008] Chow, J.M.; Huang, G.C.; Lin, H.Y.; Shen, S.C.; Yang, L.Y.; Chen, Y.C. Cytotoxic effects of metal protoporphyrins in glioblastoma cells: roles of albumin, reactive oxygen species, and heme oxygenase-1 (2008), Toxicol. Lett., 177, 97-107.
[Huber III 2008] Huber III, W.; Backes, W. Quantitation of heme oxygenase 1: Heme titration increases yield of purified protein (2008), Anal. Biochem., 373, 167-169.
[Abdel Aziz 2008] Abdel Aziz, M.T.; Mostafa, T.; Roshdy, N.; Hosni, H.; Rashed, L.; Sabry, D.; Abdel Nasser, T.; Abdel Azim, O.; Abdel Gawad, O. Heme oxygenase enzyme activity in human seminal plasma of fertile and infertile males (2008), Andrologia, 40, 292-297.
[Peng 2009] Peng, D.; Ogura, H.; Zhu, W.; Ma, L.H.; Evans, J.P.; Ortiz de Montellano, P.R.; La Mar, G.N. Coupling of the distal hydrogen bond network to the exogenous ligand in substrate-bound, resting state human heme oxygenase (2009), Biochemistry, 48, 11231-11242.
[Ogura 2009] Ogura, H.; Evans, J.P.; Peng, D.; Satterlee, J.D.; Ortiz de Montellano, P.R.; La Mar, G.N. The orbital ground state of the azide-substrate complex of human heme oxygenase is an indicator of distal H-bonding: implications for the enzyme mechanism (2009), Biochemistry, 48, 3127-3137.
[Evans 2009] Evans, J.P.; Kandel, S.; Ortiz de Montellano, P.R. Isocyanides inhibit human heme oxygenases at the verdoheme stage (2009), Biochemistry, 48, 8920-8928.
[Huber 2009] Huber, W.J.; Marohnic, C.C.; Peters, M.; Alam, J.; Reed, J.R.; Masters, B.S.; Backes, W.L. Measurement of membrane-bound human heme oxygenase-1 activity using a chemically defined assay system (2009), Drug Metab. Dispos., 37, 857-864.
[Bilban 2009] Bilban, M.; Haslinger, P.; Prast, J.; Klinglmueller, F.; Woelfel, T.; Haider, S.; Sachs, A.; Otterbein, L.E.; Desoye, G.; Hiden, U.; Wagner, O.; Knoefler, M. Identification of novel trophoblast invasion-related genes: heme oxygenase-1 controls motility via peroxisome proliferator-activated receptor gamma (2009), Endocrinology, 150, 1000-1013.
[Zhou 2009] Zhou, W.P.; Zhong, W.W.; Zhang, X.H.; Ding, J.P.; Zhang, Z.L.; Xia, Z.W. Comparison of the crystal structure and function to wild-type and His25Ala mutant human heme oxygenase-1 (2009), Int. J. Mol. Med., 23, 379-387.
[Nakao 2008] Nakao, A.; Kaczorowski, D.J.; Sugimoto, R.; Billiar, T.R.; McCurry, K.R. Application of heme oxygenase-1, carbon monoxide and biliverdin for the prevention of intestinal ischemia/reperfusion injury (2008), J. Clin. Biochem. Nutr., 42, 78-88.
[Andersen 2009] Andersen, M.H.; Sorensen, R.B.; Brimnes, M.K.; Svane, I.M.; Becker, J.C.; thor Straten, P. Identification of heme oxygenase-1-specific regulatory CD8+ T cells in cancer patients (2009), J. Clin. Invest., 119, 2245-2256.
[Rahman 2010] Rahman, M.N.; Vlahakis, J.Z.; Roman, G.; Vukomanovic, D.; Szarek, W.A.; Nakatsu, K.; Jia, Z. Structural characterization of human heme oxygenase-1 in complex with azole-based inhibitors (2010), J. Inorg. Biochem., 104, 324-330.
[Rahman 2008] Rahman, M.N.; Vlahakis, J.Z.; Szarek, W.A.; Nakatsu, K.; Jia, Z. X-ray crystal structure of human heme oxygenase-1 in complex with 1-(adamantan-1-yl)-2-(1H-imidazol-1-yl)ethanone: a common binding mode for imidazole-based heme oxygenase-1 inhibitors (2008), J. Med. Chem., 51, 5943-5952.
[Weis 2009] Weis, N.; Weigert, A.; von Knethen, A.; Bruene, B. Heme oxygenase-1 contributes to an alternative macrophage activation profile induced by apoptotic cell supernatants (2009), Mol. Biol. Cell, 20, 1280-1288.
[Ishikado 2010] Ishikado, A.; Nishio, Y.; Morino, K.; Ugi, S.; Kondo, H.; Makino, T.; Kashiwagi, A.; Maegawa, H. Low concentration of 4-hydroxy hexenal increases heme oxygenase-1 expression through activation of Nrf2 and antioxidative activity in vascular endothelial cells (2010), Biochem. Biophys. Res. Commun., 402, 99-104.
[Park 2010] Park, S.Y.; Kim, Y.H.; Kim, E.K.; Ryu, E.Y.; Lee, S.J. Heme oxygenase-1 signals are involved in preferential inhibition of pro-inflammatory cytokine release by surfactin in cells activated with Porphyromonas gingivalis lipopolysaccharide (2010), Chem. Biol. Interact., 188, 437-445.
[Matsui 2010] Matsui, T.; Iwasaki, M.; Sugiyama, R.; Unno, M.; Ikeda-Saito, M. Dioxygen activation for the self-degradation of heme: reaction mechanism and regulation of heme oxygenase (2010), Inorg. Chem., 49, 3602-3609.
[Lin 2011] Lin, H.H.; Lai, S.C.; Chau, L.Y. Heme oxygenase-1/carbon monoxide induces vascular endothelial growth factor expression via p38 kinase-dependent activation of Sp1 (2011), J. Biol. Chem., 286, 3829-3838.
[Gardner 2010] Gardner, J.D.; Yi, L.; Ragsdale, S.W.; Brunold, T.C. Spectroscopic insights into axial ligation and active-site H-bonding in substrate-bound human heme oxygenase-2 (2010), J. Biol. Inorg. Chem., 15, 1117-1127.
[Sorrenti 2012] Sorrenti, V.; Guccione, S.; Di Giacomo, C.; Modica, M.N.; Pittala, V.; Acquaviva, R.; Basile, L.; Pappalardo, M.; Salerno, L. Evaluation of imidazole-based compounds as heme oxygenase-1 inhibitors (2012), Chem. Biol. Drug Des., 80, 876-886.
[Unno 2012] Unno, M.; Matsui, T.; Ikeda-Saito, M. Crystallographic studies of heme oxygenase complexed with an unstable reaction intermediate, verdoheme (2012), J. Inorg. Biochem., 113, 102-109.
[Rahman 2013] Rahman, M.N.; Vukomanovic, D.; Vlahakis, J.Z.; Szarek, W.A.; Nakatsu, K.; Jia, Z. Structural insights into human heme oxygenase-1 inhibition by potent and selective azole-based compounds (2013), J. R. Soc. Interface, 10, 20120697.
[Rousset 2013] Rousset, F.; Nguyen, M.V.; Grange, L.; Morel, F.; Lardy, B. Heme oxygenase-1 regulates matrix metalloproteinase MMP-1 secretion and chondrocyte cell death via Nox4 NADPH oxidase activity in chondrocytes (2013), PLoS ONE, 8, e66478.
[Lee 2014] Lee, P.J.; Shin, I.; Seo, S.Y.; Kim, H.; Kim, H.P. Upregulation of both heme oxygenase-1 and ATPase inhibitory factor 1 renders tumoricidal activity by synthetic flavonoids via depleting cellular ATP (2014), Bioorg. Med. Chem. Lett., 24, 4845-4849.
[Dorresteijn 2015] Dorresteijn, M.J.; Paine, A.; Zilian, E.; Fenten, M.G.; Frenzel, E.; Janciauskiene, S.; Figueiredo, C.; Eiz-Vesper, B.; Blasczyk, R.; Dekker, D.; Pennings, B.; Scharstuhl, A.; Smits, P.; Larmann, J.; Theilmeier, G.; van der Hoeven, J.G.; Wagener, F.A.; Pickkers, P.; Immenschuh, S. Cell-type-specific downregulation of heme oxygenase-1 by lipopolysaccharide via Bach1 in primary human mononuclear cells (2015), Free Radic. Biol. Med., 78, 224-232.
[Wang 2014a] Wang, S.; Hannafon, B.N.; Wolf, R.F.; Zhou, J.; Avery, J.E.; Wu, J.; Lind, S.E.; Ding, W.Q. Characterization of docosahexaenoic acid (DHA)-induced heme oxygenase-1 (HO-1) expression in human cancer cells: the importance of enhanced BTB and CNC homology 1 (Bach1) degradation (2014), J. Nutr. Biochem., 25, 515-525.
[Andrade 2013] Andrade, B.B.; Pavan Kumar, N.; Mayer-Barber, K.D.; Barber, D.L.; Sridhar, R.; Rekha, V.V.; Jawahar, M.S.; Nutman, T.B.; Sher, A.; Babu, S. Plasma heme oxygenase-1 levels distinguish latent or successfully treated human tuberculosis from active disease (2013), PLoS ONE, 8, e62618.
[Barone 2014] Barone, E.; Di Domenico, F.; Mancuso, C.; Butterfield, D. The Janus face of the heme oxygenase/biliverdin reductase system in Alzheimer disease Its time for reconciliation (2014), Neurobiol. Dis., 62, 144-159 .
[Sigala 2016] Sigala, P.A.; Morante, K.; Tsumoto, K.; Caaveiro, J.M.; Goldberg, D.E. In-cell enzymology to probe His-heme ligation in heme oxygenase catalysis (2016), Biochemistry, 55, 4836-4849 .
[Davydov 2016] Davydov, R.; Fleischhacker, A.S.; Bagai, I.; Hoffman, B.M.; Ragsdale, S.W. Comparison of the mechanisms of heme hydroxylation by heme oxygenases-1 and -2 Kinetic and cryoreduction studies (2016), Biochemistry, 55, 62-68 .
[Hettiarachchi 2014] Hettiarachchi, N.; Dallas, M.; Al-Owais, M.; Griffiths, H.; Hooper, N.; Scragg, J.; Boyle, J.; Peers, C. Heme oxygenase-1 protects against Alzheimers amyloid-beta(1-42)-induced toxicity via carbon monoxide production (2014), Cell Death Dis., 5, e1569 .
[Tseng 2016] Tseng, C.K.; Lin, C.K.; Wu, Y.H.; Chen, Y.H.; Chen, W.C.; Young, K.C.; Lee, J.C. Human heme oxygenase 1 is a potential host cell factor against dengue virus replication (2016), Sci. Rep., 6, 32176 .